Reaction class: N1b-N1c:*-O1b:C5a+C8y-C5a+C8y
KEGG reaction class RC00245 (atom-type changes at the reaction centre, the different atoms and the matched atoms)

Substrate-product pairs
* 2-Acetamidofluorene / N-Hydroxy-2-acetamidofluorene

Reactions
* 2-Acetamidofluorene + NAD+ + H2O <=> N-Hydroxy-2-acetamidofluorene + NADH + H+ (R04046)
* 2-Acetamidofluorene + NADP+ + H2O <=> N-Hydroxy-2-acetamidofluorene + NADPH + H+ (R04047)
